SLC6A7 (Homo sapiens): relations recorded in Recon X
The pairs below are inferred automatically from reactions and complexes. Any citations are for those, not for the pair itself.

SLC6A7 catalyses a step that follows the step catalysed by ABCA1 [PMID 12719981, 14770309, 14770310]; ATP1A1 [PMID 2430951, 2477373, 2559024, 2838329, 7651355, 7945388 and 14 more]; ATP1A2 [PMID 2430951, 2477373, 2559024, 2838329, 7651355, 7945388 and 14 more]; ATP1A3 [PMID 2430951, 2477373, 2559024, 2838329, 7651355, 7945388 and 14 more]; ATP1A4 [PMID 2430951, 2477373, 2559024, 2838329, 7651355, 7945388 and 14 more]; ATP1B1 [PMID 2430951, 2477373, 2559024, 2838329, 7651355, 7945388 and 14 more]; ATP1B2 [PMID 2430951, 2477373, 2559024, 2838329, 7651355, 7945388 and 14 more]; ATP1B3 [PMID 2430951, 2477373, 2559024, 2838329, 7651355, 7945388 and 14 more]; ATP1B4 [PMID 8833915, 9159180, 10456317, 12719981]; CLTRN [PMID 12719981, 15632147, 18195088, 18400692, 19184091, 19657969]; HACD1 [PMID 8602861, 8661012, 10395894, 10721716, 12719981, 15489334]; HACD2 [PMID 8602861, 8661012, 10395894, 10721716, 12719981, 15489334]; PEPD [PMID 2317925, 12719981, 14580160, 15552267, 18340504]; RRM1 [PMID 1324004, 2206910, 12719981, 14722772, 15166008, 16956961 and 2 more]; RRM2 [PMID 1324004, 2206910, 12719981, 14722772, 15166008, 16956961 and 2 more]; RRM2B [PMID 1324004, 2206910, 12719981, 14722772, 15166008, 16956961 and 2 more]; SLC10A2 [PMID 6469982, 7592981, 8132774, 9109432, 12719981, 12851823 and 1 more]; SLC12A1 [PMID 7629105, 8640224, 10617769, 12657561, 12719981, 12739168]; SLC12A3 [PMID 8528245, 8670281, 8812482, 12719981, 12739168]; SLC13A1 [PMID 10811962, 11161786, 12719981]; SLC13A2 [PMID 8946005, 8967342, 12177002, 12445824, 12719981]; SLC13A3 [PMID 10099705, 10794676, 12719981]; SLC13A4 [PMID 10535998, 12719981, 15607730]; SLC13A5 [PMID 8946005, 8967342, 12177002, 12445824, 12719981]; SLC17A1 [PMID 8815811, 12719981, 12750889, 12759754, 12811560].
SLC6A7 catalyses a step that follows the step catalysed by SLC17A2 [PMID 8815811, 12719981, 12750889, 12759754, 12811560]; SLC17A3 [PMID 8815811, 12719981, 12750889, 12759754, 12811560]; SLC17A4 [PMID 8815811, 12719981, 12750889, 12759754, 12811560]; SLC1A1 [PMID 12719981, 14530974]; SLC1A2 [PMID 12719981, 14530974]; SLC1A4 [PMID 11824937, 12719981, 14502423, 14530974]; SLC1A5 [PMID 12719981, 14530974]; SLC1A6 [PMID 12719981, 14530974]; SLC1A7 [PMID 12719981, 14530974]; SLC20A1 [PMID 8815811, 12719981, 12750889, 12759754, 12811560]; SLC22A5 [PMID 10747860, 10891391, 10930503, 11133652, 11325958, 12719981 and 1 more]; SLC23A1 [PMID 10471399, 10556483, 10556521, 10631088, 11396616, 12719981 and 3 more]; SLC24A2 [PMID 9478004, 10484410, 10662833, 11294880, 12379639, 12719981 and 1 more]; SLC24A3 [PMID 9478004, 10484410, 10662833, 11294880, 12379639, 12719981 and 1 more]; SLC25A20 [PMID 10823827, 12719981]; SLC27A2 [PMID 10479480, 12719981, 12856180, 15522816]; SLC27A3 [PMID 9878842, 12719981, 12856180, 15522816]; SLC27A4 [PMID 9878842, 12719981, 12856180, 15522816]; SLC27A5 [PMID 10479480, 12719981, 12856180, 15522816]; SLC28A2 [PMID 12719981, 12856181]; SLC28A3 [PMID 12719981, 12856181]; SLC34A2 [PMID 8815811, 12719981, 12750889, 12759754, 12811560]; SLC34A3 [PMID 8815811, 12719981, 12750889, 12759754, 12811560]; SLC36A1 [PMID 11390972, 11959859, 12719981]; SLC38A1 [PMID 1348489, 1376926, 7534987, 8954799, 10391915, 10747860 and 10 more].
SLC6A7 catalyses a step that follows the step catalysed by SLC38A2 [PMID 1348489, 7534987, 8954799, 10747860, 10891391, 10930503 and 8 more]; SLC38A3 [PMID 10823827, 12719981, 12845534, 18195088]; SLC38A4 [PMID 1348489, 1376926, 7534987, 8954799, 10391915, 10747860 and 10 more]; SLC38A5 [PMID 10823827, 12719981, 12845534, 18195088]; SLC3A1 [PMID 12719981, 14770310]; SLC3A2 [PMID 1348489, 1376926, 7534987, 8954799, 10391915, 10891391 and 10 more]; SLC4A10 [PMID 7651355, 10362779, 12719981, 14722772, 18319254]; SLC4A7 [PMID 7651355, 7945388, 9235899, 9651366, 10347222, 10362779 and 10 more]; SLC4A8 [PMID 7651355, 10362779, 12719981, 14722772, 18319254]; SLC5A1 [PMID 1372904, 2490366, 7537337, 7789985, 8063771, 8559252 and 11 more]; SLC5A10 [PMID 1372904, 1415574, 7537337, 7789985, 8282810, 11133510 and 4 more]; SLC5A11 [PMID 1372904, 7537337, 7789985, 12039040, 12133831, 12719981 and 2 more]; SLC5A12 [PMID 1372904, 1415574, 7537337, 7789985, 8282810, 11133510 and 4 more]; SLC5A2 [PMID 1372904, 1415574, 7537337, 7789985, 8282810, 11133510 and 4 more]; SLC5A3 [PMID 1372904, 1415574, 2490366, 7537337, 7789985, 8063771 and 15 more]; SLC5A5 [PMID 1372904, 2490366, 7537337, 7789985, 8063771, 8559252 and 9 more]; SLC5A7 [PMID 11027560, 11068039, 12675135, 12719981]; SLC5A9 [PMID 1372904, 1415574, 7537337, 7789985, 8282810, 11133510 and 5 more]; SLC6A1 [PMID 12719981]; SLC6A11 [PMID 12719981]; SLC6A12 [PMID 12719981]; SLC6A13 [PMID 12719981]; SLC6A14 [PMID 1348489, 1376926, 7534987, 8954799, 10391915, 10747860 and 12 more]; SLC6A2 [PMID 12719981]; SLC6A20 [PMID 12719981, 15632147, 18195088, 18400692, 19184091, 19657969].
SLC6A7 catalyses a step that follows the step catalysed by SLC6A3 [PMID 12719981]; SLC6A4 [PMID 12719981]; SLC6A5 [PMID 12719981]; SLC6A6 [PMID 1324004, 2206910, 8010975, 12719981, 15166008, 16956961 and 2 more]; SLC6A8 [PMID 12719981]; SLC7A1 [PMID 1348489, 1376926, 7534987, 8954799, 10391915, 10747860 and 10 more]; SLC7A2 [PMID 1348489, 1376926, 7534987, 8954799, 10391915, 10747860 and 10 more]; SLC7A3 [PMID 1348489, 1376926, 7534987, 8954799, 10391915, 10747860 and 10 more]; SLC7A5 [PMID 12719981, 14770309, 14770310]; SLC7A6 [PMID 11546643, 12719981, 14770309, 14770310, 18195088]; SLC7A7 [PMID 11546643, 12719981, 14770310, 18195088]; SLC7A9 [PMID 12719981, 12811560]; SLC8A2 [PMID 2484986, 12406570, 12719981]; SLC9A1 [PMID 2536298, 2581505, 7631746, 7759094, 8199403, 8595899 and 4 more]; SLC9A2 [PMID 2536298, 2581505, 7631746, 7759094, 8199403, 8595899 and 4 more]; SLC9A3 [PMID 2536298, 2581505, 7631746, 7759094, 8199403, 8595899 and 4 more]; SLC9A4 [PMID 2536298, 2581505, 7631746, 7759094, 8199403, 8595899 and 4 more]; SLC9A7 [PMID 11279194, 12719981, 15522866]; SLC9A8 [PMID 11279194, 12719981, 15522866].
SLC6A7 catalyses a step that precedes the step catalysed by ABCA1 [PMID 12719981, 14770309, 14770310]; ATP1A1 [PMID 2430951, 2477373, 2559024, 2838329, 7651355, 7945388 and 14 more]; ATP1A2 [PMID 2430951, 2477373, 2559024, 2838329, 7651355, 7945388 and 14 more]; ATP1A3 [PMID 2430951, 2477373, 2559024, 2838329, 7651355, 7945388 and 14 more]; ATP1A4 [PMID 2430951, 2477373, 2559024, 2838329, 7651355, 7945388 and 14 more]; ATP1B1 [PMID 2430951, 2477373, 2559024, 2838329, 7651355, 7945388 and 14 more]; ATP1B2 [PMID 2430951, 2477373, 2559024, 2838329, 7651355, 7945388 and 14 more]; ATP1B3 [PMID 2430951, 2477373, 2559024, 2838329, 7651355, 7945388 and 14 more]; ATP1B4 [PMID 8833915, 9159180, 10456317, 12719981]; CLTRN [PMID 12719981, 15632147, 18195088, 18400692, 19184091, 19657969]; PEPD [PMID 2317925, 12719981, 14580160, 15552267, 18340504]; PRODH2 [PMID 10192398, 11458019, 12719981]; RRM1 [PMID 1324004, 2206910, 12719981, 14722772, 15166008, 16956961 and 2 more]; RRM2 [PMID 1324004, 2206910, 12719981, 14722772, 15166008, 16956961 and 2 more]; RRM2B [PMID 1324004, 2206910, 12719981, 14722772, 15166008, 16956961 and 2 more]; SLC10A2 [PMID 6469982, 7592981, 8132774, 9109432, 12719981, 12851823 and 1 more]; SLC12A1 [PMID 7629105, 8640224, 10617769, 12657561, 12719981, 12739168]; SLC12A3 [PMID 8528245, 8670281, 8812482, 12719981, 12739168]; SLC13A1 [PMID 10811962, 11161786, 12719981]; SLC13A2 [PMID 8946005, 8967342, 12177002, 12445824, 12719981]; SLC13A3 [PMID 10099705, 10794676, 12719981]; SLC13A4 [PMID 10535998, 12719981, 15607730]; SLC13A5 [PMID 8946005, 8967342, 12177002, 12445824, 12719981]; SLC17A1 [PMID 8815811, 12719981, 12750889, 12759754, 12811560]; SLC17A2 [PMID 8815811, 12719981, 12750889, 12759754, 12811560].
SLC6A7 catalyses a step that precedes the step catalysed by SLC17A3 [PMID 7651355, 7945388, 8815811, 12719981, 12750889, 12759754 and 3 more]; SLC17A4 [PMID 8815811, 12719981, 12750889, 12759754, 12811560]; SLC1A1 [PMID 12719981, 14530974]; SLC1A2 [PMID 12719981, 14530974]; SLC1A4 [PMID 11824937, 12719981, 14502423, 14530974]; SLC1A5 [PMID 12719981, 14530974]; SLC1A6 [PMID 12719981, 14530974]; SLC1A7 [PMID 12719981, 14530974]; SLC20A1 [PMID 8815811, 12719981, 12750889, 12759754, 12811560]; SLC22A5 [PMID 10747860, 10891391, 10930503, 11133652, 11325958, 12719981 and 1 more]; SLC23A1 [PMID 10471399, 10556483, 10556521, 10631088, 11396616, 12719981 and 3 more]; SLC24A2 [PMID 9478004, 10484410, 10662833, 11294880, 12379639, 12719981 and 1 more]; SLC24A3 [PMID 9478004, 10484410, 10662833, 11294880, 12379639, 12719981 and 1 more]; SLC25A20 [PMID 10823827, 12719981]; SLC27A2 [PMID 10479480, 12719981, 12856180, 15522816]; SLC27A3 [PMID 9878842, 12719981, 12856180, 15522816]; SLC27A4 [PMID 9878842, 12719981, 12856180, 15522816]; SLC27A5 [PMID 10479480, 12719981, 12856180, 15522816]; SLC28A2 [PMID 12719981, 12856181]; SLC28A3 [PMID 12719981, 12856181]; SLC34A2 [PMID 8815811, 12719981, 12750889, 12759754, 12811560]; SLC34A3 [PMID 8815811, 12719981, 12750889, 12759754, 12811560]; SLC36A1 [PMID 11390972, 11959859, 12719981]; SLC38A1 [PMID 1348489, 1376926, 7534987, 8954799, 10391915, 10747860 and 10 more]; SLC38A2 [PMID 1348489, 7534987, 8954799, 10747860, 10891391, 10930503 and 8 more].
SLC6A7 catalyses a step that precedes the step catalysed by SLC38A3 [PMID 10823827, 12719981, 12845534, 18195088]; SLC38A4 [PMID 1348489, 1376926, 7534987, 8954799, 10391915, 10747860 and 10 more]; SLC38A5 [PMID 10823827, 12719981, 12845534, 18195088]; SLC3A1 [PMID 12719981, 14770310]; SLC3A2 [PMID 1348489, 1376926, 7534987, 8954799, 10391915, 10891391 and 10 more]; SLC4A10 [PMID 7651355, 10362779, 12719981, 14722772, 18319254]; SLC4A7 [PMID 7651355, 7945388, 9235899, 9651366, 10347222, 10362779 and 10 more]; SLC4A8 [PMID 7651355, 10362779, 12719981, 14722772, 18319254]; SLC5A1 [PMID 1372904, 2490366, 7537337, 7789985, 8063771, 8559252 and 11 more]; SLC5A10 [PMID 1372904, 1415574, 7537337, 7789985, 8282810, 11133510 and 4 more]; SLC5A11 [PMID 1372904, 7537337, 7789985, 12039040, 12133831, 12719981 and 2 more]; SLC5A12 [PMID 1372904, 1415574, 7537337, 7789985, 8282810, 11133510 and 4 more]; SLC5A2 [PMID 1372904, 1415574, 7537337, 7789985, 8282810, 11133510 and 4 more]; SLC5A3 [PMID 1372904, 1415574, 2490366, 7537337, 7789985, 8063771 and 15 more]; SLC5A5 [PMID 1372904, 2490366, 7537337, 7789985, 8063771, 8559252 and 9 more]; SLC5A7 [PMID 11027560, 11068039, 12675135, 12719981]; SLC5A9 [PMID 1372904, 1415574, 7537337, 7789985, 8282810, 11133510 and 5 more]; SLC6A1 [PMID 12719981]; SLC6A11 [PMID 12719981]; SLC6A12 [PMID 12719981]; SLC6A13 [PMID 12719981]; SLC6A14 [PMID 1348489, 1376926, 7534987, 8954799, 10391915, 10747860 and 12 more]; SLC6A2 [PMID 12719981]; SLC6A20 [PMID 12719981, 15632147, 18195088, 18400692, 19184091, 19657969]; SLC6A3 [PMID 12719981].
SLC6A7 catalyses a step that precedes the step catalysed by SLC6A4 [PMID 12719981]; SLC6A5 [PMID 12719981]; SLC6A6 [PMID 1324004, 2206910, 8010975, 12719981, 15166008, 16956961 and 2 more]; SLC6A8 [PMID 12719981]; SLC7A1 [PMID 1348489, 1376926, 7534987, 8954799, 10391915, 10747860 and 10 more]; SLC7A2 [PMID 1348489, 1376926, 7534987, 8954799, 10391915, 10747860 and 10 more]; SLC7A3 [PMID 1348489, 1376926, 7534987, 8954799, 10391915, 10747860 and 10 more]; SLC7A5 [PMID 12719981, 14770309, 14770310]; SLC7A6 [PMID 11546643, 12719981, 14770309, 14770310, 18195088]; SLC7A7 [PMID 11546643, 12719981, 14770310, 18195088]; SLC7A9 [PMID 12719981, 12811560]; SLC8A2 [PMID 2484986, 12406570, 12719981]; SLC9A1 [PMID 2536298, 2581505, 7631746, 7759094, 8199403, 8595899 and 4 more]; SLC9A2 [PMID 2536298, 2581505, 7631746, 7759094, 8199403, 8595899 and 4 more]; SLC9A3 [PMID 2536298, 2581505, 7631746, 7759094, 8199403, 8595899 and 4 more]; SLC9A4 [PMID 2536298, 2581505, 7631746, 7759094, 8199403, 8595899 and 4 more]; SLC9A7 [PMID 7651355, 7945388, 11279194, 11940519, 12719981, 12889669 and 1 more]; SLC9A8 [PMID 7651355, 7945388, 11279194, 12719981, 12889669, 15522866].
SLC6A7 controls transport of the chemical L-proline [PMID 12719981]; Sodium [PMID 12719981].